A drug

Properties:
* Formula: C12H12N2O3. C10H21N
* Exact mass: 387.2522
* Mol weight: 387.52
* Component: Phenobarbital,  Levopropylhexedrine

Efficacy:
* Antiepileptic

Pathways of the targets:
* Neuroactive ligand-receptor interaction (hsa04080)
* GABAergic synapse (hsa04727)

Class:
* Neuropsychiatric agent
* DG03199  Antiepileptic agent
* DG01904  Barbiturate antiepileptic

This drug is Barbexaclone (INN).
KEGG drug D07298
Also called: Maliasin (TN)

Classification:
* Anatomical Therapeutic Chemical (ATC) classification > N NERVOUS SYSTEM > N03 ANTIEPILEPTICS > N03A ANTIEPILEPTICS > N03AA Barbiturates and derivatives > N03AA04 Barbexaclone
* Drug groups > Neuropsychiatric agent > DG03199  Antiepileptic agent > DG01904  Barbiturate antiepileptic
* Target-based classification of drugs > Ion channels > Ligand-gated ion channels > GABA (ionotropic) > GABR

Comment:
* Barbiturate derivative
* ATC code: N03AA04

Cross-references:
* CAS: 4388-82-3
* PubChem: 51091635
* LigandBox: D07298
* NIKKAJI: J220.259J
